Pathway figure: MiRNA/TF-mediated regulatory pathway associated with tumorigenesis
Paper: Combinatorial network of primary and secondary microRNA-driven regulatory mechanisms. Kang Tu, et al. Nucleic Acids Res. 2009 Oct;37(18):5969-5980. PMC2764428, F4
Automatic matches of the figure's words to Homo sapiens gene names (unchecked): E2F1, BCL6, STAT3, MIR17, TFAP2A, TP53, EGR3, HOXC8, MYC, ETS1, BACH2, PAX3, E2F3, KLF12, MYB, TBP

Caption: A miRNA/TF-mediated regulatory pathway associated with tumorigenesis. miRNAs (miR-34, miR-17, let-7 and miR-1) are shown as small pink circles. Oncogene TFs (MYC, MYB, E2F1, E2F3, E2F5, BCL6, ETS1 and STAT3) are shown as red circles. The tumor suppressor gene TP53 is shown as a green circle. Other miRNA-regulated TFs are shown as light blue circles. Red and green arrows indicate activation and inhibition, respectively. Predicted regulations are shown as dashed arrows, while validated regulations are shown as solid arrows.
